MNXR119613: reaction in the MetaNetX namespace

Reaction: a holo-[PigG prolyl-carrier protein] + a 1H-pyrrole-2-carbonyl-[PigJ acyl-carrier protein] = a holo-[PigJ acyl-carrier protein] + a 1H-pyrrole-2-carbonyl-[PigG prolyl-carrier protein]
Mass and charge balanced.
Compounds:
- a holo-[PigG prolyl-carrier protein] (MNXM147982; metacycM:PigG), C14H25N3O8PS*2, charge -1, SMILES [*]N[C@@H](COP(=O)([O-])OCC(C)(C)[C@@H](O)C(=O)NCCC(=O)NCCS)C([*])=O
- a 1H-pyrrole-2-carbonyl-[PigJ acyl-carrier protein] (MNXM148494; metacycM:PigJ-pyrrole-2-carboxylate), C19H28N4O9PS*2, charge -1, SMILES [*]N[C@@H](COP(=O)([O-])OCC(C)(C)[C@@H](O)C(=O)NCCC(=O)NCCSC(=O)C1=CC=CN1)C([*])=O
- a holo-[PigJ acyl-carrier protein] (MNXM147984; metacycM:PigJ), C14H25N3O8PS*2, charge -1, SMILES [*]N[C@@H](COP(=O)([O-])OCC(C)(C)[C@@H](O)C(=O)NCCC(=O)NCCS)C([*])=O
- a 1H-pyrrole-2-carbonyl-[PigG prolyl-carrier protein] (MNXM148495; metacycM:PigG-pyrrole-2-carboxylate), C19H28N4O9PS*2, charge -1, SMILES [*]N[C@@H](COP(=O)([O-])OCC(C)(C)[C@@H](O)C(=O)NCCC(=O)NCCSC(=O)C1=CC=CN1)C([*])=O

The same reaction in each source database:
- MetaCyc RXN-15781: a 1H-pyrrole-2-carbonyl-[PigG prolyl-carrier protein] + a holo-[PigJ acyl-carrier protein] => a 1H-pyrrole-2-carbonyl-[PigJ acyl-carrier protein] + a holo-[PigG prolyl-carrier protein]
